Triacylglycerol synthesis in Homo sapiens
Subsystem of Recon3D flux-consistent model, a genome-scale metabolic model of Homo sapiens, version 3.01. It holds 9 reactions and 21 genes.

1. Glycerol-3-Phosphate Acyltransferase (GPAM_hs), EC 2.3.1.15
   R Total Coenzyme A + Glycerol 3-Phosphate => 2 H+ + CoA + Lysophosphatidic Acid  (cytosol)
   Genes: GPAM or MBOAT2

2. 1-Acylglycerol-3-Phosphate O-Acyltransferase 1 (AGPAT1), EC 2.3.1.51
   2 H+ + R Total 2 Coenzyme A + Lysophosphatidic Acid => CoA + Phosphatidate  (cytosol)
   Genes: AGPAT2 or GPAT4 or AGPAT4 or AGPAT3 or AGPAT3 or AGPAT5 or AGPAT1 or MBOAT2
   Note: FULLR corresponds to acyl/R groups in texts. NJ

3. Phosphatidic Acid Phosphatase (PPAP), EC 3.1.3.4
   H2O + Phosphatidate => Orthophosphate + Diglyceride  (cytosol)
   Genes: PLPP2 or PLPP1 or PLPP3 or PLPP1
   Note: carbonyl and extra H balanced in R group NJ

4. Diacylglycerol Acyltransferase (DGAT), EC 1.14.19.1
   R Total 3 Coenzyme A + Diglyceride => CoA + Triglyceride  (cytosol)
   Genes: DGAT1 or DGAT2
   Evidence: PMID 11481335
   Note: FULLR corresponds to acyl/R groups in texts. NJ

5. Lipase (LPS), EC 3.1.1.3
   H2O + Triglyceride => H+ + R Total 3 Position + Diglyceride  (cytosol)
   Genes: LPL or LIPC or CEL or PNPLA3
   Evidence: PMID 1969408
   Note: carbonyl and extra H accounted for in R group NJ

6. Lipase (LPS2), EC 3.1.1.3
   H2O + Diglyceride => H+ + R Total + Monoacylglycerol 2  (cytosol)
   Genes: LPL or CEL
   Evidence: PMID 1969408
   Note: FULLR corresponds to acyl/R groups in texts. NJ

7. Lipase (LPS3), EC 3.1.1.23
   H2O + Monoacylglycerol 2 => H+ + R Total 2 Position + Glycerol  (cytosol)
   Genes: MGLL or MGLL
   Evidence: PMID 9495531

8. Monoacylglycerol Acyltransferase (MOGAT), EC 3.2.1.113
   R Total Coenzyme A + Monoacylglycerol 2 => CoA + Diglyceride  (cytosol)
   Genes: MOGAT1 or MOGAT2
   Note: FULLR corresponds to acyl/R groups in texts. NJ

9. Phospholipase (LPS4e), EC 2.3.1.21
   H2O + Phosphatidylglycerol => H+ + 1 Acyl Phosphoglycerol + R Total 2 Position  (extracellular space)
   Genes: PLA2G3
   Evidence: PMID 10713052
   Note: FULLR corresponds to acyl/R groups in texts. NJ

Genes: AGPAT2, GPAT4, AGPAT4, AGPAT3, AGPAT5, AGPAT1, MBOAT2, DGAT1, DGAT2, GPAM, LPL, LIPC, CEL, PNPLA3, MGLL, PLA2G3, MOGAT1, MOGAT2, PLPP2, PLPP1, PLPP3